MNXR169623: reaction in the MetaNetX namespace

Reaction: (4Z,7Z,10Z,13Z,16Z)-docosapentaenoate (MNXM11427) + 2 O2 (MNXM735438) = (10,17S)-dihydroperoxy-(4Z,7Z,11Z,13Z,15E)-docosapentaenoate (MNXM163010)
Mass and charge balanced.
Compounds:
- (4Z,7Z,10Z,13Z,16Z)-docosapentaenoate (MNXM11427; chebi:77226), C22H33O2, charge -1, SMILES CCCCC/C=C\C/C=C\C/C=C\C/C=C\C/C=C\CCC(=O)[O-]
- O2 (MNXM735438; chebi:15379), O2, charge 0, SMILES O=O
- (10,17S)-dihydroperoxy-(4Z,7Z,11Z,13Z,15E)-docosapentaenoate (MNXM163010; chebi:133949), C22H33O6, charge -1, SMILES CCCCC[C@@H](/C=C/C=C\C=C/C(C/C=C\C/C=C\CCC(=O)[O-])OO)OO

The same reaction in each source database:
- Rhea 51140: (4Z,7Z,10Z,13Z,16Z)-docosapentaenoate + 2 O2 = (10,17S)-dihydroperoxy-(4Z,7Z,11Z,13Z,15E)-docosapentaenoate
